Dimethylallyl diphosphate biosynthesis in Alkaliphilus oremlandii (strain OhILAs) (Clostridium oremlandii (strain OhILAs))

Class: Isoprenoid biosynthesis

Sub-pathway: dimethylallyl diphosphate from (2E)-4-hydroxy-3-methylbutenyl diphosphate
Step 1 of 1: 4-hydroxy-3-methylbut-2-enyl diphosphate reductase, gene ispH (Clos_1562), UniProt A8MFE2, EC 1.17.7.4
  isopentenyl diphosphate + 2 oxidized [2Fe-2S]-[ferredoxin] + H2O = (2E)-4-hydroxy-3-methylbut-2-enyl diphosphate + 2 reduced [2Fe-2S]-[ferredoxin] + 2 H(+) [RHEA:24488]
  dimethylallyl diphosphate + 2 oxidized [2Fe-2S]-[ferredoxin] + H2O = (2E)-4-hydroxy-3-methylbut-2-enyl diphosphate + 2 reduced [2Fe-2S]-[ferredoxin] + 2 H(+) [RHEA:24825]
  Cofactors: [4Fe-4S] cluster
  Evidence for the pathway: by sequence model
